A biochemical reaction

Equation:
4-Chlorobenzoate + H2O <=> 4-Hydroxybenzoate + Cl- + H+

Compounds:
H2O (C00001, H2O)
H+ (C00080, H)
4-Hydroxybenzoate (C00156, C7H6O3)
Cl- (C00698, Cl)
4-Chlorobenzoate (C02370, C7H5ClO2)

Substrate-product pairs:
4-Hydroxybenzoate / 4-Chlorobenzoate (RC00492)

Name of this reaction: 4-chlorobenzoate chlorohydrolase
KEGG reaction R01307

Enzymes:
Deleted entry (EC 3.8.1.6)

Comment:
requiring ATP and coenzyme A, this reaction must be comprised of three reactions,
ec 6.2.1.33 (see R03932) + ec 3.8.1.7 (see R04101) + ec 3.1.2.23 (see R01301)

Cross-references:
RHEA: 23443
